# tight junction
Organism: Homo sapiens
Source: GO_Intercell, functional category of intercellular communication

Members (138):
1. ACTB, ADCYAP1R1, AFDN, AMOT, AMOTL1, AMOTL2, ANK3, AOC1, APC, ARHGAP17, ARHGEF2, ASH1L, C1QTNF5, CCDC85C, CCND1, CDH5, CDK4, CGN, CGNL1, CLDN1, CLDN10, CLDN11, CLDN12, CLDN14, CLDN15, CLDN16, CLDN17, CLDN18, CLDN19, CLDN2, CLDN20, CLDN22, CLDN23, CLDN24, CLDN25, CLDN3, CLDN34, CLDN4, CLDN5, CLDN6, CLDN7, CLDN8, CLDN9, CLDND1, CLMP, CRB3, CTNNB1, CXADR, CYTH1, CYTH2
2. CYTH3, DLG1, DLG3, DSG3, ECT2, EPB41L4B, EPCAM, EPHA2, EPPK1, ESAM, F11R, FRMD4A, FRMD4B, FRMPD2, FZD5, GJA1, IGSF5, ILDR1, ILDR2, JAM2, JAM3, JAML, LIN7A, LIN7B, LIN7C, LSR, LUZP1, MAGI1, MAGI2, MAGI3, MAP3K1, MAPK15, MARVELD2, MARVELD3, MICALL2, MPDZ, MPP7, MTDH, MXRA8, NHS, NPHP1, NPHP4, OCEL1, OCLN, PALS1, PARD3, PARD3B, PARD6A, PARD6B, PARD6G
3. PATJ, PDCD6IP, PLXDC1, PMP22, POF1B, POPDC1, PRKCI, PRKCZ, RAB13, RAP2B, RAP2C, RAPGEF2, RIGI, RPGRIP1L, SAPCD2, SH3BP1, SHROOM2, SIPA1L3, STRN, SYMPK, SYNPO, TBCD, TGFBR1, TJAP1, TJP1, TJP2, TJP3, TMEM114, TRAF4, UBN1, USP53, VAPA, VASP, WNK3, WNK4, WWTR1, YAP1, YBX3